1-18:3-2-18:2-monogalactosyldiacylglycerol (cpd25076) in ModelSEED biochemistry

formula C45H76O10, charge 0, mass 792.0; SMILES CC/C=C\C/C=C\C/C=C\CCCCCCCC(=O)OC[C@H](CO[C@@H]1O[C@H](CO)[C@H](O)[C@H](O)[C@H]1O)OC(=O)CCCCCCC/C=C\C/C=C\CCCCC; InChIKey YNSRHGCGBFCDGK-ROUQBACDSA-N

Synonyms: 18:3-18:2-MGDG

MetaCyc CPD-8167

Formed in:
- 1,2-(9Z,12Z-octadecadienoyl)-3-O-beta-D-galactosyl-sn-glycerol <=> 2 H+ + 1-18:3-2-18:2-monogalactosyldiacylglycerol (rxn24865, EC 1.14.99.-)
- O2 + 2 H+ + 1,2-(9Z,12Z-octadecadienoyl)-3-O-beta-D-galactosyl-sn-glycerol + 2 Reduced-ferredoxins <=> 2 H2O + 1-18:3-2-18:2-monogalactosyldiacylglycerol + 2 Oxidized-ferredoxins (rxn46775)
Consumed in:
- 1-18:3-2-18:2-monogalactosyldiacylglycerol <=> 2 H+ + 1,2-(9Z,12Z,15Z-octadecatrienoyl)-3-O-beta-D-galactosyl-sn-glycerol (rxn24871, EC 1.14.99.-)
- 1-18:3-2-18:2-monogalactosyldiacylglycerol => H2O + 1,2-(9Z,12Z,15Z-octadecatrienoyl)-3-O-beta-D-galactosyl-sn-glycerol (rxn32331, EC 1.14.99.-)
- UDP-galactose + 1-18:3-2-18:2-monogalactosyldiacylglycerol <=> UDP + H+ + 1-18:3-2-18:2-digalactosyldiacylglycerol (rxn37850)
- O2 + 2 H+ + 1-18:3-2-18:2-monogalactosyldiacylglycerol + 2 Reduced-ferredoxins <=> 2 H2O + 1,2-(9Z,12Z,15Z-octadecatrienoyl)-3-O-beta-D-galactosyl-sn-glycerol + 2 Oxidized-ferredoxins (rxn46112, EC 1.14.99.35)